IKK (IKK complex)
Signalling relations curated in SPIKE. Organism: Homo sapiens.
IKK complex phosphorylates IkB, the NFkB inhibitor family

seminars in IMMUNOLOGY 12:85-98. (2000)

Complex with members: IKBKB, IKBKG, CHUK
Member of: TNFR-Signalosome (complex)
Upstream: BCL10 activates (+) IKK, acting on IKBKG [Zhou 2004, PMID 14695475]
Upstream: MAP3K14 activates (+) IKK by phosphorylation, acting on IKBKB [Lin 1999, PMID 10072079]
Upstream: TNFAIP3 inhibits (-) IKK by physical interaction, acting on IKBKB [Mauro 2006, PMID 16684768]
Upstream: MAP3K7 activates (+) IKK by phosphorylation, acting on IKBKB [Moynagh 2005, PMID 16006187]
Upstream: HSP90-CDC37 activates (+) IKK by physical interaction, acting on IKBKG [Salminen 2008, PMID 18282612]
Upstream: HSP70 inhibits (-) IKK by physical interaction, acting on IKBKG. Causing the dissocciation of the IKK complex [Salminen 2008, PMID 18282612]
Upstream: IKBKG activates (+) IKK by physical interaction, acting on IKBKB. complex formation and the later phosphorilation of IKB and activation of nf-kb [Kruyt 2008, PMID 18329793]
Upstream: MAVS activates (+) IKK by physical interaction, acting on IKBKB [Meylan 2005, PMID 16177806]
Upstream: TRAF2 activates (+) IKK by physical interaction, acting on IKBKB [Devin 2000, PMID 10795740]
Upstream: CBM activates (+) IKK by physical interaction, acting on IKBKB [Riha 2010, PMID 21487479] [Sommer 2005, PMID 16356855]
Upstream: Viral dsRNA:TLR3:TRIF:TRAF6:TAK1:TAB1:TAB2 Complex activates (+) IKK by phosphorylation. At the beginning of this reaction, 1 molecule of 'ATP', and 1 molecule of 'Inhibitor of KappaB kinase (IKK) Complex' are present. At the end of this reaction, 1 molecule of 'Activated IKK Complex', and 1 molecule of 'ADP' are present.

This reaction takes place in the 'cytosol' and  is mediated by the 'protein kinase activity' of 'Activated TRAF6:Phospho-TAK1:TAB1:Phospho-Tab2 Complex'.
Generated from reactome catalysis protein_kinase_activity_of_Activated_TRAF6_Phospho_TAK1_TAB1_Phospho_Tab2_Complex__cytosol_2 and reaction TRAF6:Phosho-TAK1:Tab1:PhosphoTAB2 mediated phosphorylation of the IKK Complex [Arch, RH 1998, PMID 9744859]
Upstream: GLRX activates (+) IKK by deglutathionylation, acting on IKBKB [Reynaert 2006, PMID 16916935]
Upstream: IL-1R1/MYD88/Traf6 activates (+) IKK by indirect, acting on IKBKB [Li 2006, PMID 16354686]
Upstream: NOD1-RIPK2 activates (+) IKK by transcription regulation, acting on CFAP100 [Cecconi 2001, PMID 11706994]
Upstream: AKT1 activates (+) IKK by phosphorylation, acting on IKBKB [Wang 2004, PMID 15184909]
Upstream: RIPK1 activates (+) IKK by physical interaction [Hur GM 2003, PMID 12654725]
Downstream: IKK activates (+) NFKB1 by phosphorylation [Beinke 2004, PMID 15485931]
Downstream: IKK inhibits (-) FOXO3 by phosphorylation [Maiese 2009, PMID 18985696]
Downstream: IKK inhibits (-) the regulation of NFkB by IkB by phosphorylation, acting on IkB
Downstream: IKK inhibits (-) IkB by phosphorylation [Pan 2000, PMID 10644043]